Caption: Proposed biosynthetic pathway for benzoyl-CoA, the starter unit of the polyketide enterocin. EncP, PAL; EncH, cinnamate-CoA ligase; EncI, cinnamoyl-CoA hydratase; EncJ, 3-keto-3-phenylpropionyl-CoA thiolase; EncN, benzoate-CoA ligase.
Paper: Characterization of Benzoyl Coenzyme A Biosynthesis Genes in the Enterocin-Producing Bacterium “Streptomyces maritimus”. Longkuan Xiang, et al. J Bacteriol. 2003 Jan;185(2):399-404. PMC145315, F1
Pathway figure: Proposed biosynthetic pathway for benzoyl-CoA, the starter unit of the polyketide enterocin
